Pathway figure: Adipocyte receptors that have been proposed to promote the browning of white fat or maintenance of a brown adipocyte (BA) phenotype
Paper: Adipose tissue plasticity from WAT to BAT and in between. Yun-Hee Lee, et al. Biochim Biophys Acta. ;1842(3):358-369. PMC4435780, F1
Automatic matches of the figure's words to Homo sapiens gene names (unchecked): AR, BMP7, TRPM8, PLIN1, SIRT1, PRDM16, UCP1, ATF2, PPARA

Caption: Adipocyte receptors that have been proposed to promote the browning of white fat or maintenance of a brown adipocyte (BA) phenotype. β3-adrenergic receptor (β3-AR) which signals through protein kinase A(PKA) to phosphorylate (P) and activate transcription factors such as cAMP response element binding protein(CREB). β3-ARs also activate p38 which phosphorylates ATF2 to promote the transcription of genes such as PGC1α and UCP1. In parallel, β3-ARs stimulate lipolysis by adipose triglyceride lipase (ATGL) and hormone sensitive lipase (HSL). Free fatty acids (FFA) mobilized by these lipases activate peroxisome proliferator-activated receptor (PPARα) and PPARδ (not shown) to promote the expression of BA genes. Natrietic peptides (NP) bind natrietic peptide receptors (NPR) and activate protein kinase G (PKG). In addition, bone morphogenetic protein (BMP8b) and BMP7 signal through p38 by unknown mechanisms (dashed line). Fibroblast growth factor 21 (FGF21) produced by the liver and in brown adipose tissue, acts through the receptor FGF1 and scaffold βKlotho to activate ERK1/2 and promote a BA phenotype through unknown pathways. Transient receptor potential cation channel subfamily M member 8 (TRPM8), which is activated by menthol, promotes thermogenesis in BAT in a PKA-dependent manner. Thiazolidinediones (TZDs) activate PPARγ, which through PRDM16 and the deacetylase sirtuin1 (SirT1), promote the browning of white fat. Finally, the hormone irisin, secreted from muscle, binds a yet unknown receptor to promote the appearance of BA by signaling through a PPARα dependent pathway.
